MNXR125633: benzoyl-CoA:acceptor oxidoreductase

Reaction: AH2 (MNXM1102421) + 4-hydroxybenzoyl-CoA (MNXM1104715) = benzoyl-CoA (MNXM1363941) + A (MNXM35) + H2O (WATER)
Not balanced or not checked.
Compounds:
- AH2 (MNXM1102421; seedM:cpd11610)
- 4-hydroxybenzoyl-CoA (MNXM1104715; chebi:57356), C28H36N7O18P3S, charge -4, SMILES CC(C)(COP(=O)([O-])OP(=O)([O-])OC[C@H]1O[C@@H](N2C=NC3=C2N=CN=C3N)[C@H](O)[C@@H]1OP(=O)([O-])[O-])[C@@H](O)C(=O)NCCC(=O)NCCSC(=O)C1=CC=C(O)C=C1
- benzoyl-CoA (MNXM1363941; chebi:57369), C28H36N7O17P3S, charge -4, SMILES CC(C)(COP(=O)([O-])OP(=O)([O-])OC[C@H]1O[C@@H](N2C=NC3=C2N=CN=C3N)[C@H](O)[C@@H]1OP(=O)([O-])[O-])[C@@H](O)C(=O)NCCC(=O)NCCSC(=O)C1=CC=CC=C1
- A (MNXM35; chebi:13193), H4*, charge 0, SMILES [H][*]([H])([H])[H]
- H2O (WATER; mnx:WATER), H2O, charge 0, SMILES [H]O[H]
EC numbers: 1.3.7.9 (Transferred entry: 1.1.7.1)

The same reaction in each source database:
- ModelSEED rxn11651 (benzoyl-CoA:acceptor oxidoreductase; R05316): 4-Hydroxybenzoyl-CoA + AH2 = H2O + Benzoyl-CoA + A
